Pathway figure: Proposed biosynthetic pathway of ursolic acid 28-O-Beta-D-glucopyranoside in engineered yeast
Paper: Identification of α-Amyrin 28-Carboxylase and Glycosyltransferase From Ilex asprella and Production of Ursolic Acid 28-O-β-D-Glucopyranoside in Engineered Yeast. Xiaoyu Ji, et al. Front Plant Sci. 2020;11:612. PMC7251064, F7

Caption: Proposed biosynthetic pathway of ursolic acid 28-O-β-D-glucopyranoside in engineered yeast. The triterpene backbone α-amyrin is modified by IaCYP716A210 before ultimately being glycosylated by UGT74AG5.
